6-O-cis-methoxy-mycolyl-trehalose-6-phosphate (cpd26587) in ModelSEED biochemistry

formula C97H187O17P, charge -2, mass 1656.0; SMILES CCCCCCCCCCCCCCCCCCCCCCCCC(C(=O)OC[C@H]1O[C@H](O[C@H]2O[C@H](COP(=O)([O-])[O-])[C@@H](O)[C@H](O)[C@H]2O)[C@H](O)[C@@H](O)[C@@H]1O)[C@H](O)CCCCCCCCCCCCCCCCCC1CC1CCCCCCCCCCCCCCCCC(OC)C(C)CCCCCCCCCCCCCCCCCC; InChIKey NYSGJFYKJQFMRN-ZVNWTMLTSA-L

Synonyms: 6-O-cis-methoxy-mycolyl-trehalose 6-phosphate

MetaCyc CPD1G-771

Formed in:
- Trehalose 6-phosphate + 6-O-cis-methoxy-mycolyl-beta-D-mannopyranosyl-1-phosphoheptaprenol <=> D-mannopyranosyl-1-phosphoheptaprenol + 6-O-cis-methoxy-mycolyl-trehalose-6-phosphate (rxn26700)
Consumed in:
- H2O + 6-O-cis-methoxy-mycolyl-trehalose-6-phosphate => Phosphate + trehalose-cis-methoxy-mono-mycolate (rxn26561, EC 3.1.3.12)